Interferon stimulating genes (ISGs) in the pathway
Recognition of plausible therapeutic agents to combat COVID-19: An omics data based combined approach. Mohammad Uzzal Hossain, et al. Gene. 2021 Mar 1;771:145368-145368. PMC7833977, F9

Interferon stimulating genes (ISGs) in the pathway. Overrepresented pathway of interferon regulation by overexpressed and under expressed ISGs. The gene list including KPNA4, IRF7, OAS3, CAMK2G, IFITM1, IFIT1, EGR1, MX1 and IFNAR2 from the upregulated genes and TRIM8, VCAM1, IFNGR2 and JAK1 from the downregulated genes might stimulate the Interferon against the SARS-CoV-2. Here, the possible pathway mechanism has been explored to induce the immune response by the Interferon stimulating genes (ISGs).

Text mining of the figure suggests these Homo sapiens genes: OAS3, ISG15, IRF7, CAMK2G, MX1, IFNAR2, IFNGR2, TYK2, JAK1, JAK2, STAT2, IRF9
